Pathway figure: Cancer-associated fibroblast-derived SDF-1 induces epithelial-mesenchymal transition of lung adenocarcinoma via CXCR4/Beta-catenin/PPARD signalling
Paper: Cancer-associated fibroblast-derived SDF-1 induces epithelial-mesenchymal transition of lung adenocarcinoma via CXCR4/β-catenin/PPARδ signalling. Yingyan Wang, et al. Cell Death Dis. 2021 Feb;12(2):214. PMC7910618, F4
Possible Homo sapiens genes, matched automatically to the figure's text: CXCR4, CTNNB1, PPARD

Caption: a Kyoto Encyclopedia of Genes and Genome (KEGG) pathways of different proteins related to β-catenin in EMT-A549 cells. b Molecular model map of differential genes related to the β-catenin pathway in EMT-A549 cells. c Schematic diagram showing the potential mechanism by which CAF-secreted SDF-1 mediates EMT in lung ADC cells.
